Organism: Staphylococcus xylosus

Member: Phosphatidylglycerol--prolipoprotein diacylglyceryl transferase, gene lgt, UniProt Q9S1H4, EC 2.5.1.145
  L-cysteinyl-[prolipoprotein] + a 1,2-diacyl-sn-glycero-3-phospho-(1'-sn-glycerol) = an S-1,2-diacyl-sn-glyceryl-L-cysteinyl-[prolipoprotein] + sn-glycerol 1-phosphate + H(+) [RHEA:56712]
  Location: Cell membrane; Multi-pass membrane protein
  Function: Catalyzes the transfer of the diacylglyceryl group from phosphatidylglycerol to the sulfhydryl group of the N-terminal cysteine of a prolipoprotein, the first step in the formation of mature lipoproteins.
  Evidence for the pathway: by sequence model

Pathway: lipoprotein biosynthesis (diacylglyceryl transfer) (protein modification) in Staphylococcus xylosus.
